Cops3 (MGI:MGI:1349409)
Organism: Mus musculus
Type: Gene Ontology causal activity model

Annotated activities:
- Cops3 acts causally upstream of or within in utero embryonic development [mutant phenotype: PMID 12972600]
- Cops3 has protein binding; input Cops6 [physical interaction: PMID 9707402]
- Cops3 has protein binding; input Gps1 [physical interaction: PMID 9707402]
- Cops3 has protein binding; input Cops5 [physical interaction: PMID 9707402]
- Cops3 has protein binding; input Cops2 [physical interaction: PMID 9707402]
- Cops3 has protein binding; input Cops8 [physical interaction: PMID 9707402]
- Cops3 has protein binding; input Cops4 [physical interaction: PMID 9707402]
Other statements:
- Cops3 (part of COP9 signalosome) [direct assay: PMID 9707402]